An enzyme

## Reaction
  an acyl-[acyl-carrier protein] + NADP+ = a trans-2,3-dehydroacyl-[acyl-carrier protein] + NADPH + H+

## Reactions in KEGG
  Acyl-[acyl-carrier protein] + NADP+ <=> trans-2,3-Dehydroacyl-[acyl-carrier protein] + NADPH + H+ (R01404)
  Butyryl-[acp] + NADP+ <=> But-2-enoyl-[acyl-carrier protein] + NADPH + H+ (R04430)
  Dodecanoyl-[acyl-carrier protein] + NADP+ <=> trans-Dodec-2-enoyl-[acp] + NADPH + H+ (R04725)
  Hexanoyl-[acp] + NADP+ <=> trans-Hex-2-enoyl-[acp] + NADPH + H+ (R04956)
  Octanoyl-[acp] + NADP+ <=> trans-Oct-2-enoyl-[acp] + NADPH + H+ (R04959)
  Decanoyl-[acp] + NADP+ <=> trans-Dec-2-enoyl-[acp] + NADPH + H+ (R04962)
  Tetradecanoyl-[acp] + NADP+ <=> trans-Tetradec-2-enoyl-[acp] + NADPH + H+ (R04967)
  Hexadecanoyl-[acp] + NADP+ <=> trans-Hexadec-2-enoyl-[acp] + NADPH + H+ (R04970)

## Substrates
  acyl-[acyl-carrier protein]; NADP+

## Products
  trans-2,3-dehydroacyl-[acyl-carrier protein]; NADPH; H+

This enzyme is enoyl-[acyl-carrier-protein] reductase (NADPH, Re-specific).
EC 1.3.1.39
Class: Oxidoreductases > Acting on the CH-CH group of donors > With NAD+ or NADP+ as acceptor
Systematic name: acyl-[acyl-carrier protein]:NADP+ oxidoreductase (Re-specific)
Also called: acyl-ACP dehydrogenase; enoyl-[acyl carrier protein] (reduced nicotinamide adenine dinucleotide phosphate) reductase; NADPH 2-enoyl Co A reductase; enoyl-ACp reductase; enoyl-[acyl-carrier-protein] reductase (NADPH2, A-specific); acyl-[acyl-carrier-protein]:NADP+ oxidoreductase (A-specific); enoyl-[acyl-carrier-protein] reductase (NADPH, A-specific); acyl-[acyl-carrier protein]:NADP+ oxidoreductase (A-specific)

## Comment
  This enzyme completes each cycle of fatty acid elongation by catalysing the stereospecific reduction of the double bond at position 2 of a growing fatty acid chain, while linked to an acyl-carrier protein. It is one of the activities of EC 2.3.1.85, fatty-acid synthase system. The mammalian enzyme is Re-specific with respect to NADP+. cf. EC 1.3.1.10, enoyl-[acyl-carrier-protein] reductase (NADPH, Si-specific) and EC 1.3.1.104, enoyl-[acyl-carrier-protein] reductase (NADPH).

## History
  EC 1.3.1.39 created 1986, modified 2013, modified 2018

## References
  Dugan RE et al. Stereospecificity of the transfer of hydrogen from reduced nicotinamide adenine dinucleotide phosphate to the acyl chain in the dehydrogenase-catalyzed reactions of fatty acid synthesis. J Biol Chem 245:6312-6 (1970) PMID:4394955
  Carlisle-Moore L et al. Substrate recognition by the human fatty-acid synthase. J Biol Chem 280:42612-8 (2005) PMID:16215233
